Pathway figure: Ergosterol biosynthetic pathway in yeast
Paper: Co-production of ethanol and squalene using a Saccharomyces cerevisiae ERG1 (squalene epoxidase) mutant and agro-industrial feedstock. Claire M Hull, et al. Biotechnol Biofuels. 2014;7:133. PMC4189534, F1
Automatic matches of the figure's words to Homo sapiens gene names (unchecked): MSMO1, ERG, CUZD1, KCNH6

Caption: Ergosterol biosynthetic pathway in yeast. Structures of squalene and selected sterol intermediates (boxed); unbroken arrow = single enzymatic step; broken arrow = multiple enzymatic steps. Gene names are upper case, italicised; protein names are lower case, regular.
